Relations of Homo sapiens SLC17A1 in Comparative Toxicogenomics Database, through Pathway Commons
Pathway Commons computed the links between genes from records about chemicals. Many just mean that two genes share a chemical or a treatment in the cited papers.

SLC17A1 has its state changed by CXCL8 [PMID 25435355, 28238931]; HSPA1A [PMID 25435355, 31730894].
SLC17A1 is affected by Arsenic [PMID 25304211]; CGP 52608 [PMID 28238834]; Resveratrol [PMID 23557933]; aflatoxin B1 [PMID 27153756]; atazanavir sulfate [PMID 33819548]; benzo[a]pyrene [PMID 25435355, 27901495, 32234424]; cadmium atom [PMID 21120746]; chenodeoxycholic acid [PMID 33819548]; cyclosporin A [PMID 19770486, 27989131, 33819548]; deoxycholic acid [PMID 33819548]; glycochenodeoxycholic acid [PMID 33819548]; glycocholic acid [PMID 33819548]; glycodeoxycholic acid [PMID 33819548]; paracetamol [PMID 33819548]; perfluorononanoic acid [PMID 32588087]; rifampicin [PMID 27199754]; silicon dioxide [PMID 25895662]; valproic acid [PMID 29154799].
SLC17A1 is in a complex with RORA.